Pathway figure: Case Study Approaches for Implementing the 2007 NRC Report “Toxicity Testing in the 21st Century: A Vision and A Strategy”
Paper: Case Study Approaches for Implementing the 2007 NRC Report “Toxicity Testing in the 21st Century: A Vision and A Strategy”. Melvin E. Andersen, et al. ALTEX. ;28(3):175-182. PMC3943477, F2

Caption: Results from the panel of assays identify the pathway targets and generate a point of departure (POD) for the subsequent risk assessment as an in vitro concentration. Computational systems biology pathway (CSBP) modeling of circuitry and dynamics for the assay system indicates the expected shape of the dose response at lower doses, leading to a POD. The POD concentration is then converted to an exposure standard through techniques of reverse dosimetry implemented by pharmacokinetic modeling. This step takes advantages of in vitro-in vivo extrapolation (IVIVE).
